compound 27 [PMID: 20598884]
Type: synthetic organic

Targets:
mGlu5 receptor [Grm5] (allosteric modulator, negative; pIC50 7.3; rat; PMID 20598884)
mGlu5 receptor [Grm5] (allosteric modulator, negative; pKi 6.7; rat; PMID 20598884)